Pathway: dimethylallyl diphosphate biosynthesis
Organism: Helicobacter pylori (strain Shi470)

Class: Isoprenoid biosynthesis

Sub-pathway: dimethylallyl diphosphate from (2E)-4-hydroxy-3-methylbutenyl diphosphate
Step 1 of 1: 4-hydroxy-3-methylbut-2-enyl diphosphate reductase, gene ispH (HPSH_05405), UniProt B2UUG0, EC 1.17.7.4
  isopentenyl diphosphate + 2 oxidized [2Fe-2S]-[ferredoxin] + H2O = (2E)-4-hydroxy-3-methylbut-2-enyl diphosphate + 2 reduced [2Fe-2S]-[ferredoxin] + 2 H(+) [RHEA:24488]
  dimethylallyl diphosphate + 2 oxidized [2Fe-2S]-[ferredoxin] + H2O = (2E)-4-hydroxy-3-methylbut-2-enyl diphosphate + 2 reduced [2Fe-2S]-[ferredoxin] + 2 H(+) [RHEA:24825]
  Cofactors: [4Fe-4S] cluster
  Evidence for the pathway: by sequence model
